# small regulatory RNA FnrS
KEGG ortholog K18510
Symbol: fnrS

[Functional classification]
  KEGG Orthology (KO) > Brite Hierarchies > Protein families: genetic information processing > Messenger RNA biogenesis
  KEGG Orthology (KO) > Brite Hierarchies > RNA family > Non-coding RNAs
  Messenger RNA biogenesis > Prokaryotic type > Bacterial mRNA degradation factors > Other RNA degradation factors > Bacterial Small RNA Regulators
  Non-coding RNAs > Other prokaryotic RNA > Small regulatory RNA

[Genes in model organisms]
  Escherichia coli K-12 MG1655: fnrS

[References]
  Durand S and Storz G. Reprogramming of anaerobic metabolism by the FnrS small RNA. Mol Microbiol 75:1215-31 (2010) PMID:20070527
